Organism: Danio rerio
Source: miRTarBase
Content: experimentally tested microRNA to target interactions; genes are those of the organism named

Repressed targets with strong evidence (2):
- tp63 (tumor protein p63): Luciferase reporter assay (site GUGAUGAUUUCA, AAUGUCAUUUCA); PMID 18311128
- lef1 (lymphoid enhancer binding factor 1): Western blot; Western blot, Other; PMID 20216554, 19015519

microRNA: dre-miR-203a-3p
